Organism: Homo sapiens
Modification: phosphorylation

Substrates and sites (the sources may list a subunit or partner of the modifying enzyme):
- ASAP1: Tyr323 [SIGNOR; PMID 12771146]; Tyr767 [SIGNOR; PMID 12771146]
- CTTN: Tyr421 [PhosphoSite, REACH, SIGNOR, Sparser; PMID 29133485]; Tyr470 [PhosphoSite, SIGNOR, Sparser; PMID 29133485]; Tyr486 [PhosphoSite, SIGNOR, Sparser; PMID 29133485]
- ID3: Ser5 [PhosphoSite]; Tyr11 [PhosphoSite]; Ser18 [PhosphoSite]; Tyr48 [PhosphoSite]
- LAT: Tyr171 [PhosphoSite]
- NOS3: Tyr657 [PhosphoSite, REACH, SIGNOR, Sparser; PMID 18483407, 19934023, 26184181, 32383522, 33670865]
- NPHP1: Tyr46 [PhosphoSite, REACH, SIGNOR, Sparser, dbPTM; PMID 21357692]; Tyr349 [PhosphoSite, REACH, SIGNOR, Sparser, dbPTM; PMID 21357692]; Tyr350 [PhosphoSite]; Tyr721 [REACH, SIGNOR, Sparser; PMID 21357692]
- PTK2: Tyr407 [HPRD, KEA, NCI-PID, PhosphoSite, REACH, RLIMS-P, SIGNOR, Sparser; PMID 12960434, 15247219, 16254240, 16760434, 7529876, 9182576]
- [this protein]: Ser375 [HPRD, KEA, PhosphoSite, phosphoELM; PMID 17192257, 18088087, 18691976, 19651622, 20058876]; Tyr402 [HPRD, KEA, PhosphoSite, REACH, RLIMS-P, SIGNOR, phosphoELM; PMID 11420674, 12514172, 15105428, 17205062, 17684059, 8816475, 9560226, 10851022, 11149930, 11602570, 12231407, 15970382, 16414994, 18391070, 18507841, 19680266, 20071509, 20156366, 20180987, 20507587, 21429240, 21859844, 23922106, 23936270, 24718602, 25090023, 25415317, 26084289, 26202465, 26866924, 27086609, 29438996, 9242628]; Tyr579 [HPRD, KEA, PhosphoSite, phosphoELM; PMID 11337490, 17016520, 10085136, 10704819, 12522270]; Tyr580 [HPRD, KEA, PhosphoSite, RLIMS-P, phosphoELM; PMID 11337490, 17016520, 17389395, 10085136, 10704819, 12522270, 16574377]; Ser778 [HPRD, KEA, PhosphoSite; PMID 17192257]; Tyr839 [KEA; PMID 10880513, 9560226]; Tyr881 [HPRD, KEA, PhosphoSite, phosphoELM; PMID 10880513, 9560226]
- SNCA: Tyr125 [HPRD, KEA, PhosphoSite, SIGNOR, phosphoELM; PMID 11162638, 11744621, 12096713, 12893833]
- STIM1: Tyr361 [PhosphoSite, REACH, RLIMS-P, Sparser; PMID 28218251]
- TBK1: Tyr591 [SIGNOR; PMID 37989995]
- TGFB1I1: Tyr43 [KEA, PhosphoNetworks; PMID 11856738]; Tyr60 [KEA, PhosphoSite, REACH, RLIMS-P, SIGNOR, Sparser, dbPTM, phosphoELM; PMID 11856738, 10838081, 16183059, 21533080]

Enzyme: PTK2B
Protein name: Protein-tyrosine kinase 2-beta